Luteolin
Cricetulus griseus, Comparative Toxicogenomics Database, MeSH D047311

Effects on cell and tissue processes:
- Luteolin inhibits the reaction [bisphenol A results in increased apoptotic process], in CHO Cells (PMID 39216304)
- Luteolin inhibits the reaction [bisphenol A results in decreased cellular metabolic process], in CHO Cells (PMID 39216304)
- Luteolin inhibits the reaction [Octoxynol results in decreased cellular metabolic process], in CHO Cells (PMID 39216304)
- Luteolin affects the reaction [bisphenol A affects regulation of mitochondrial membrane potential], in CHO Cells, Mitochondria (PMID 39216304)
